# BDH1
Type: protein
Organism: Homo sapiens
Identifier: Q02338
Protein name: D-beta-hydroxybutyrate dehydrogenase, mitochondrial

Targets:
- BDH1 up-regulates the activity of (R)-3-hydroxybutyric acid (small molecule) by chemical modification. PMID 40562122
- BDH1 up-regulates the activity of NAD(1-) (small molecule) by chemical modification. PMID 40562122
- BDH1 up-regulates the quantity of NADH(2-) (small molecule) by chemical modification. PMID 40562122
- BDH1 up-regulates the quantity of acetoacetic acid (small molecule) by chemical modification. PMID 40562122
- BDH1 up-regulates the quantity of hydron (small molecule) by chemical modification. PMID 40562122
- BDH1 down-regulates the quantity of (R)-3-hydroxybutyric acid (small molecule) by chemical modification. PMID 40562122
- BDH1 down-regulates the quantity of NAD(1-) (small molecule) by chemical modification. PMID 40562122
- BDH1 down-regulates the quantity of NADH(2-) (small molecule) by chemical modification. PMID 40562122
- BDH1 down-regulates the quantity of acetoacetic acid (small molecule) by chemical modification. PMID 40562122
- BDH1 down-regulates the quantity of hydron (small molecule) by chemical modification. PMID 40562122